iECO103_1326: Purine and Pyrimidine Biosynthesis
Organism: Escherichia coli O103:H2 str. 12009
26 reactions and 22 genes.

1. Phosphoribosylaminoimidazole carboxylase (mutase rxn), EC 5.4.99.18
   5-amino-1-(5-phospho-D-ribosyl)imidazole-4-carboxylate ⇌ 5-phosphoribosyl-5-carboxyaminoimidazole  (cytosol)
   Genes: purE [ECO103_0495]

2. Aspartate carbamoyltransferase, EC 2.1.3.2
   L-Aspartate + Carbamoyl phosphate → N-Carbamoyl-L-aspartate + H+ + Phosphate  (cytosol)
   Genes: (pyrI [ECO103_5041] and pyrB [ECO103_5042]) or pyrB [ECO103_5042]

3. Dihydroorotase, EC 3.5.2.3
   (S)-Dihydroorotate + H2O ⇌ N-Carbamoyl-L-aspartate + H+  (cytosol)
   Genes: pyrC [ECO103_1107]

4. CTP synthase (glutamine), EC 6.3.4.2
   ATP + L-Glutamine + H2O + UTP → ADP + CTP + L-Glutamate + 2 H+ + Phosphate  (cytosol)
   Genes: pyrG [ECO103_3323]

5. Dihydoorotic acid dehydrogenase (quinone8)
   (S)-Dihydroorotate + Ubiquinone-8 → Orotate + Ubiquinol-8  (cytosol)
   Genes: pyrD [ECO103_0991]

6. Orotate phosphoribosyltransferase, EC 2.4.2.10
   Orotidine 5'-phosphate + Diphosphate ⇌ Orotate + 5-Phospho-alpha-D-ribose 1-diphosphate  (cytosol)
   Genes: pyrE [ECO103_4540]

7. Glutamine phosphoribosyldiphosphate amidotransferase, EC 2.4.2.14
   L-Glutamine + H2O + 5-Phospho-alpha-D-ribose 1-diphosphate → L-Glutamate + Diphosphate + 5-Phospho-beta-D-ribosylamine  (cytosol)
   Genes: purF [ECO103_2776]

8. Phosphoribosylglycinamide synthase, EC 6.3.4.13
   ATP + Glycine + 5-Phospho-beta-D-ribosylamine ⇌ ADP + N1-(5-Phospho-D-ribosyl)glycinamide + H+ + Phosphate  (cytosol)
   Genes: purD [ECO103_4754]

9. Phosphoribosylglycinamide formyltransferase, EC 2.1.2.2
   10-Formyltetrahydrofolate + N1-(5-Phospho-D-ribosyl)glycinamide ⇌ N2-Formyl-N1-(5-phospho-D-ribosyl)glycinamide + H+ + 5,6,7,8-Tetrahydrofolate  (cytosol)
   Genes: purN [ECO103_3017]

10. Phosphoribosylformylglycinamidine synthase, EC 6.3.5.3
   ATP + N2-Formyl-N1-(5-phospho-D-ribosyl)glycinamide + L-Glutamine + H2O → ADP + 2-(Formamido)-N1-(5-phospho-D-ribosyl)acetamidine + L-Glutamate + H+ + Phosphate  (cytosol)
   Genes: purL [ECO103_3078]

11. Phosphoribosylaminoimidazole synthase, EC 6.3.3.1
   ATP + 2-(Formamido)-N1-(5-phospho-D-ribosyl)acetamidine → ADP + 5-amino-1-(5-phospho-D-ribosyl)imidazole + 2 H+ + Phosphate  (cytosol)
   Genes: purM [ECO103_3016]

12. Phosphoribosylaminoimidazole carboxylase, EC 6.3.4.18
   5-amino-1-(5-phospho-D-ribosyl)imidazole + ATP + Bicarbonate → 5-phosphoribosyl-5-carboxyaminoimidazole + ADP + H+ + Phosphate  (cytosol)
   Genes: purK [ECO103_0494]

13. Phosphoribosylaminoimidazolecarboxamide formyltransferase, EC 2.1.2.3
   10-Formyltetrahydrofolate + 5-Amino-1-(5-Phospho-D-ribosyl)imidazole-4-carboxamide ⇌ 5-Formamido-1-(5-phospho-D-ribosyl)imidazole-4-carboxamide + 5,6,7,8-Tetrahydrofolate  (cytosol)
   Genes: purH [ECO103_4755]

14. IMP cyclohydrolase, EC 2.1.2.3, 3.5.4.10
   H2O + IMP ⇌ 5-Formamido-1-(5-phospho-D-ribosyl)imidazole-4-carboxamide  (cytosol)
   Genes: purH [ECO103_4755]

15. GAR transformylase-T, EC 2.1.2.-
   ATP + Formate + N1-(5-Phospho-D-ribosyl)glycinamide → ADP + N2-Formyl-N1-(5-phospho-D-ribosyl)glycinamide + H+ + Phosphate  (cytosol)
   Genes: purT [ECO103_2039]

16. Dihydroorotic acid (menaquinone-8)
   (S)-Dihydroorotate + Menaquinone 8 → Menaquinol 8 + Orotate  (cytosol)
   Genes: pyrD [ECO103_0991]

17. Orotidine-5'-phosphate decarboxylase, EC 4.1.1.23
   H+ + Orotidine 5'-phosphate → CO2 + UMP  (cytosol)
   Genes: pyrF [ECO103_1444]

18. Phosphoribosylaminoimidazolesuccinocarboxamide synthase, EC 6.3.2.6
   5-amino-1-(5-phospho-D-ribosyl)imidazole-4-carboxylate + L-Aspartate + ATP → (S)-2-[5-Amino-1-(5-phospho-D-ribosyl)imidazole-4-carboxamido]succinate + ADP + H+ + Phosphate  (cytosol)
   Genes: purC [ECO103_2988]

19. Adenylosuccinate lyase, EC 4.3.2.2
   (S)-2-[5-Amino-1-(5-phospho-D-ribosyl)imidazole-4-carboxamido]succinate ⇌ 5-Amino-1-(5-Phospho-D-ribosyl)imidazole-4-carboxamide + Fumarate  (cytosol)
   Genes: purB [ECO103_1255]

20. Adenylsuccinate lyase, EC 4.3.2.2
   N6-(1,2-Dicarboxyethyl)-AMP ⇌ AMP + Fumarate  (cytosol)
   Genes: purB [ECO103_1255]

21. Fumarate dependent DHORD, EC 1.3.98.1
   (S)-Dihydroorotate + Fumarate → Orotate + Succinate  (cytosol)

22. Phosphoribosylaminoimidazolesuccinocarboxamide synthase, EC 6.3.2.6
   5-amino-1-(5-phospho-D-ribosyl)imidazole-4-carboxylate + L-Aspartate + ATP ⇌ (S)-2-[5-Amino-1-(5-phospho-D-ribosyl)imidazole-4-carboxamido]succinate + ADP + H+ + Phosphate  (cytosol)
   Genes: purC [ECO103_2988]

23. Adenylosuccinate synthase, EC 6.3.4.4
   L-Aspartate + GTP + IMP → N6-(1,2-Dicarboxyethyl)-AMP + GDP + 2 H+ + Phosphate  (cytosol)
   Genes: purA [ECO103_4970]

24. GMP reductase, EC 1.7.1.7
   GMP + 2 H+ + NADPH → IMP + NADP+ + Ammonium  (cytosol)
   Genes: guaC [ECO103_0105]

25. IMP dehydrogenase, EC 1.1.1.205
   H2O + IMP + NAD+ → H+ + NADH + Xanthosine 5'-phosphate  (cytosol)
   Genes: guaB [ECO103_3025]

26. GMP synthase, EC 6.3.5.2
   ATP + L-Glutamine + H2O + Xanthosine 5'-phosphate → AMP + L-Glutamate + GMP + 2 H+ + Diphosphate  (cytosol)
   Genes: guaA [ECO103_3024]